microsome
Organism: Homo sapiens
Source: Ramilowski location, location

Members (18):
1. ACSBG1, CAVIN1, CLU, HMOX1, HMOX2, HSD11B2, HSPA13, KLK6, MGST1, NCEH1, OAS1, OAS2, PIK3C2B, SRPK1, SULT2B1, SYNCRIP, TCL1A, TXNRD3